Spermine degradation in Zea mays (Maize)

Class: Amine and polyamine degradation

Member: Polyamine oxidase 1, gene MPAO1, UniProt O64411, EC 1.5.3.14, 1.5.3.15
  spermidine + O2 + H2O = 4-aminobutanal + propane-1,3-diamine + H2O2 [RHEA:25820]
  N(8)-acetylspermidine + O2 + H2O = 4-acetamidobutanal + propane-1,3-diamine + H2O2 [RHEA:25972]
  spermine + O2 + H2O = N-(3-aminopropyl)-4-aminobutanal + propane-1,3-diamine + H2O2 [RHEA:25824]
  N(1)-acetylspermine + O2 + H2O = N-(3-acetamidopropyl)-4-aminobutanal + propane-1,3-diamine + H2O2 [RHEA:25996]
  Cofactors: FAD
  Location: Secreted, extracellular space, apoplast. Secreted, cell wall
  Evidence for the pathway: curator inference
